conocarpan
Homo sapiens, Comparative Toxicogenomics Database, MeSH C447284

Conocarpan results in increased cleavage of protein:
- CASP3 (PMID 31054997)

Interactions in context:
- SAR7334 inhibits the reaction [conocarpan results in increased cleavage of CASP3 protein] (PMID 31054997)

Effects on cell and tissue processes:
- conocarpan results in increased apoptotic process, in Kidney Tubules, Proximal, Cell Line (PMID 31054997)
- SAR7334 inhibits the reaction [conocarpan results in increased apoptotic process], in Kidney Tubules, Proximal, Cell Line (PMID 31054997)
- conocarpan affects cellular calcium ion homeostasis, in Kidney Tubules, Proximal, Cell Line, Intracellular Space (PMID 31054997)
- ethyl-1-(4-(2*3*3-trichloroacrylamide)phenyl)-5-(trifluoromethyl)-1H-pyrazole-4-carboxylate affects the reaction [conocarpan affects cellular calcium ion homeostasis], in Kidney Tubules, Proximal, Cell Line, Intracellular Space (PMID 31054997)
- SAR7334 inhibits the reaction [conocarpan affects cellular calcium ion homeostasis], in Kidney Tubules, Proximal, Cell Line, Intracellular Space (PMID 31054997)
- Thapsigargin inhibits the reaction [conocarpan affects cellular calcium ion homeostasis], in Kidney Tubules, Proximal, Cell Line, Intracellular Space (PMID 31054997)
- conocarpan results in decreased cellular metabolic process, in Kidney Tubules, Proximal, Cell Line (PMID 31054997)
- conocarpan results in increased channel activity, in HEK293 Cells (PMID 31054997)
- SAR7334 inhibits the reaction [conocarpan results in increased channel activity], in HEK293 Cells (PMID 31054997)
